Target: NANS
Organism: Homo sapiens
Identifier: Q9NR45
Protein name: N-acetylneuraminate-9-phosphate synthase

Regulation collected from pathway and interaction resources:
MYC (Myc proto-oncogene protein) activates NANS [SPIKE; PMID 17093053]

Intercellular roles and location: intracellular